Pathway figure: Vascular wall resident Sca-1+ progenitor cell migration in response to chemokines and lipoproteins
Paper: Role of Resident Stem Cells in Vessel Formation and Arteriosclerosis. Li Zhang, et al. Circ Res. 2018 May 25;122(11):1608-1624. PMC5976231, Figure 5
Text mining of the figure suggests these Homo sapiens genes: CXCL1, CXCR2, CCL2, CCR2, CDC42, RAC1, STAT3, MMP9

Caption: Proposed mechanism of vascular wall resident Sca-1+ progenitor cell migration in response to chemokines and lipoproteins. Sca-1+ vascular progenitor cells are resident in the vessel wall. Chemokines, such as CCL2 (chemokine [C-C motif] ligand) and CXCL1 (chemokine [C-X-C motif] ligand), are released by activated smooth muscle cells (SMCs) and act on the Sca-1+ cells by binding to their respective receptors, CCR2 (C-C chemokine receptor type) and CXCR2. As a result, downstream pathways are activated, which include GTPAses Rac1 and Cdc42, p38 is phosphorylated and cytoskeleton-related proteins upregulation (FAK [focal adhesion kinase], vinculin, paxillin). Adipocytes also release signals, such as leptin, which bind to the corresponding receptors expressed in Sca-1+ cells. Consequently, Rac1 and Cdc42 are activated, leading to ERK (extracellular signal–regulated kinase) phosphorylation. Leptin also activates Stat3 pathway and the expression of cytoskeleton-related proteins. Together, the activation of the mentioned signaling pathways leads to either transcription of migration-related genes or direct activation of the cytoskeleton to promote cell migration. Furthermore, lipid particles, such as low-density lipoprotein or cholesterol, may be incorporated by Sca-1+ cells and lead to increased migration by activating relevant migration pathways and inducing the expression of matrix degradation proteins by the expression of matrix metalloproteinase 9.
